ZNF512
Organism: Homo sapiens
Identifier: Q96ME7
Protein name: Zinc finger protein 512

Regulation collected from pathway and interaction resources:
1. AR (Androgen receptor) regulates transcription of ZNF512 [HTRIdb; PMID 20610535]

Intercellular roles and location: intracellular